9 reactions in ModelSEED biochemistry, ordered through shared intermediates.

1. rxn00638 | GDP-D-mannose:NAD+ 6-oxidoreductase | H2O + 2 NAD + GDP-mannose <=> 2 NADH + 3 H+ + GDP-D-mannuronate | EC 1.1.1.132
2. rxn25878 | RXN-9839.c | GDP-D-mannuronate + GDP-guluronate <=> ALGINATE
3. rxn48137 | unnamed reaction | Acetic ester + ALGINATE <=> Acetylated-Alginate
4. rxn47002 | unnamed reaction | Acetylated-Alginate [inside] <=> Acetylated-Alginate [outside]
5. rxn06318 | GDP-D-mannuronate:alginate D-mannuronyltransferase | GDP => GDP-D-mannuronate | EC 2.4.1.33
6. rxn45557 | unnamed reaction | GDP-D-mannuronate <=> GDP + H+ + Poly-beta-D-Mannuronate | EC 2.4.1.33
7. rxn44085 | unnamed reaction | Poly-beta-D-Mannuronate [inside] <=> Poly-beta-D-Mannuronate [outside]
8. rxn44849 | unnamed reaction | Poly-beta-D-Mannuronate <=> ALGINATE | EC 5.1.3.37
9. rxn13214 | acetic ester transport (extracellular) | Acetic ester [inside] <=> Acetic ester [outside]

Name of this MetaCyc pathway: alginate biosynthesis II (bacterial)
Classes: Polysaccharide Biosynthesis; Glycan Biosynthesis; Glycan Pathways; Carbohydrate Biosynthesis
Contains: alginate biosynthesis I (algal)